Reaction: NAD+ + L-Threonine hydroxamate <-> NADH + H+ + L-2-Amino-3-oxobutoxamate (SABIO-RK)